2,3-dioxo-6-nitro-7-sulfamoylbenzo(f)quinoxaline
Homo sapiens, Comparative Toxicogenomics Database, MeSH C062865

Effects on cell and tissue processes:
- 2,3-dioxo-6-nitro-7-sulfamoylbenzo(f)quinoxaline inhibits the reaction [Kynurenine inhibits the reaction [Rotenone results in decreased cellular metabolic process]], in Dopaminergic Neurons, Cell Line, Tumor (PMID 37979659)
